mycoredoxin
Rhea reaction RHEA:54036

Enzyme classification: EC 1.20.4.3, mycoredoxin
Equation: [mycoredoxin]-L-cysteine + arseno-mycothiol + H(+) = [mycoredoxin]-S-mycothiol-L-cysteine + arsenite
Participants:
- [mycoredoxin]-L-cysteine: GENERIC:13766; reactive part L-cysteine residue (CHEBI:29950)
- arseno-mycothiol [arseno-mycothiol(2−)]: CHEBI:59655; formula C17H29AsN2O15S, charge -2; SMILES CC(=O)N[C@@H](CS[As](=O)([O-])[O-])C(=O)N[C@H]1[C@@H](O[C@@H]2[C@H](O)[C@H](O)[C@@H](O)[C@H](O)[C@H]2O)O[C@H](CO)[C@@H](O)[C@@H]1O
- H(+) [hydron]: CHEBI:15378; formula H, charge 1; SMILES [H+]
- [mycoredoxin]-S-mycothiol-L-cysteine: GENERIC:13767; reactive part S-mycothiol-L-cysteine residue (CHEBI:138035)
- arsenite [arsenite(1−)]: CHEBI:29242; formula AsH2O3, charge -1; SMILES [O-][As](O)O
Reaction SMILES (left to right): *N[C@@H](CS)C(*)=O.CC(=O)N[C@@H](CS[As](=O)([O-])[O-])C(=O)N[C@H]1[C@@H](O[C@@H]2[C@H](O)[C@H](O)[C@@H](O)[C@H](O)[C@H]2O)O[C@H](CO)[C@@H](O)[C@@H]1O.[H+]>>*N[C@@H](CSSC[C@H](NC(C)=O)C(=O)N[C@H]1[C@@H](O[C@@H]2[C@H](O)[C@H](O)[C@@H](O)[C@H](O)[C@H]2O)O[C@H](CO)[C@@H](O)[C@@H]1O)C(*)=O.[O-][As](O)O
Status: approved, chemically balanced.
Cross-references: MetaCyc RXN-11189

Enzymes curated in Swiss-Prot (2 proteins, 2 organisms):
- Corynebacterium glutamicum (strain ATCC 13032 / DSM 20300 / JCM 1318 / BCRC 11384 / CCUG 27702 / LMG 3730 / NBRC 12168 / NCIMB 10025 / NRRL B-2784 / 534): mrx1, Mycoredoxin 1 (P0DKS9; experimental; PMID:19286650)
- Corynebacterium glutamicum (strain ATCC 13032 / K051): mrx1, Mycoredoxin 1 (P0DKT0)

Literature: PMID:19286650
